MAP2K1 (mitogen-activated protein kinase kinase 1)
Homo sapiens, PhosphoSitePlus kinase-substrate dataset

Notation: residue and position, then seven residues on each side, with modifiable residues in lower case

Substrates (12):
- GSK3B (glycogen synthase kinase 3 beta): Y216 RGEPNVsyICsRyyR in Pkinase (in vivo and in vitro)
- HSF1 (heat shock transcription factor 1): S326 ssVDtLLsPTALIDs in Vert_HS_TF (in vivo and in vitro)
- KRT8 (keratin 8): S74 tVNQsLLsPLVLEVD in Keratin_2_head (in vivo)
- MACC1 (MET transcriptional regulator MACC1): Y793 KPAYDFLyTWSAHYG (in vivo); Y673 VLADVLGySHLSLED (in vivo); Y695 KESEKVSyVIKKLKE (in vivo)
- MAPK1 (mitogen-activated protein kinase 1): T185 HDHtGFLtEyVAtRW in Pkinase (in vivo and in vitro); Y187 HtGFLtEyVAtRWyr in Pkinase (in vivo and in vitro)
- MAPK3 (mitogen-activated protein kinase 3): T207 FLtEyVAtRWyrAPE in Pkinase (in vitro); Y210 EyVAtRWyrAPEIML in Pkinase (in vitro); T202 HDHtGFLtEyVAtRW in Pkinase (in vivo and in vitro); Y204 HtGFLtEyVAtRWyr in Pkinase (in vivo and in vitro); T202 HDHtGFLtEyVAtRW in Pkinase (in vitro, rabbit kinase); Y204 HtGFLtEyVAtRWyr in Pkinase (in vitro, rabbit kinase)
- MLXIP (MLX interacting protein): Y222 IEIVIREyHKWRTYF (in vivo)
- PGR (progesterone receptor): S294 APMAPGRsPLATTVM in Prog_receptor (in vivo)
- RAF1 (Raf-1 proto-oncogene, serine/threonine kinase): S338 RPRGQRDssyyWEIE (in vitro)
- TAL1 (TAL bHLH transcription factor 1, erythroid differentiation factor): S122 DGRMVQLsPPALAAP (in vivo)
- TARDBP (TAR DNA binding protein): T153 GFGFVRFtEyETQVk in RRM_1 (in vivo); Y155 GFVRFtEyETQVkVM in RRM_1 (in vivo)
- XRCC6 (X-ray repair cross complementing 6): S77 VYISKIIssDRDLLA in Ku_N (in vitro); S78 YISKIIssDRDLLAV in Ku_N (in vitro)
